# Desmosterol signalling
Organism: Mus musculus
Source: CellChatDB v2

Ligand -> receptor pairs (+ joins subunits):
Desmosterol (made or released through Dhcr7) -> Nr1h2 (non-protein signaling)
Desmosterol (made or released through Dhcr7) -> Nr1h3 (non-protein signaling)

Ligand-side genes: Dhcr7 (7-dehydrocholesterol reductase)
Receptor genes: Nr1h2 (Oxysterols receptor LXR-beta); Nr1h3 (Oxysterols receptor LXR-alpha)